Pathway figure: Hijacking the Pathway: Perspectives in the Treatment of Mature T-cell Leukemias
Paper: Hijacking the Pathway: Perspectives in the Treatment of Mature T-cell Leukemias. Linus Wahnschaffe, et al. Hemasphere. 2021 Jun;5(6):e573. PMC8171373, F1
Candidate Homo sapiens genes, from OCR of the figure and alias matching: MDM2, ATM, MCL1, CD52, BCL2, BAX, ITK

Caption: Currently recognized key pathways in T-PLL and T-LGL that provide potential targets for novel treatment strategies. Illustrated are receptors and molecular signaling nodes as well as their interactions in alignment with the modes of action of most promising compound classes in the treatment of T-PLL and T-LGL. A defective response to DNA damage caused by dysfunctional ATM is a pathogenetic hallmark of T-PLL. Re-activation of p53 or downstream modification of the BCL2/MCL1 equilibrium provide reasonable approaches to restore the tumor cell’s ability to undergo intrinsic apoptosis. Further strategies aim to inhibit vital growth signals, that is, via inhibition of proliferation and differentiation signals induced by cytokine or TCR signaling. Preliminary efforts (displayed transparent) are undertaken in the field of immunotherapies: CAR-T cells targeting the TCR β-chain are under development. The use of immune checkpoint inhibitors and modulation of the non-T-immune cell synapse (eg, NK-cells, macrophages [MΦ]) is effective in other T-cell malignancies, but has thus far not been evaluated systematically in T-PLL or in T-LGL. Ac = acetylated; ADCC= antibody-dependent cell-mediated cytotoxicity; ATM = ataxia-telangiectasia mutated; BAK = BCL2 antagonist/killer; BAX = BCL2 associated X; BCL2 = B-cell lymphoma 2; CAR-T = chimeric antigen receptor T-cells; CDK = cyclin-dependent kinase; CHK2 = checkpoint kinase 2; FasR = FAS cell surface death receptor; HDAC = histone deacetylase inhibitors; ITK = IL2 inducible T-cell kinase; JAK = janus kinase; MCL1 = myeloid cell leukemia 1; MDM2 = mouse double minute 2; NK = natural killer cells; P = phosphorylated; STAT = signal transducer and activator of transcription; TCL1A = T-cell leukemia/lymphoma 1A; T-LGL = T-cell large granular lymphocyte leukemia; T-PLL = T-cell prolymphocytic leukemia; TCR = T-cell receptor.
